Lungs_comp (BioModels MODEL2503040001)

Compartments: Lungs_comp (size 1)

Species
- CTL_ln: initial 0
- CTL_lungs: initial 0
- EP: initial 5.5e+08
- EP_e: initial 0
- EP_i: initial 0
- IDC: initial 1.2e+06
- IFN_g: initial 0
- IL_6: initial 0
- IgA: initial 0
- IgG: initial 0
- IgM: initial 0
- M_a: initial 0
- M_r: initial 400000
- V: initial 0
- V_ua: initial 0

Reactions
1. CTL_lungs ->: CTL_lungs => (nothing)
   rate = d_CTL * CTL_lungs
2. -CTL_LN-> CTL_lungs: (nothing) => CTL_lungs
   modifier: CTL_ln
   rate = m_CTL_lungs * delay(CTL_ln, t_CTL)
3. EP_I ->: EP_i => (nothing)
   rate = d_EP_i * EP_i
4. EP_I -IL6_lungs, CTL_lungs->: EP_i => (nothing)
   modifiers: CTL_lungs (raises the rate), IL_6 (lowers the rate)
   rate = e_EPi_CTL * EP_i * CTL_lungs * s_IL6_EPi_elim / (s_IL6_EPi_elim + IL_6)
5. EP ->: EP => (nothing)
   rate = d_EP * EP
6. EP -I_gamma_lungs, V-> EP_E: EP => EP_e
   modifiers: IFN_g (lowers the rate), V (raises the rate)
   rate = i_V_EP * EP * V * s_IFN_EP_inf / (s_IFN_EP_inf + IFN_g)
7. EP_E -> EP_I: EP_e => EP_i
   rate = a_EPe_EPi * EP_e
8. -> EP: (nothing) => EP
   rate = d_EP * EP_0
9. IDC ->: IDC => (nothing)
   rate = d_IDC * IDC
10. -V-> IDC: (nothing) => IDC
   modifier: V (raises the rate)
   rate = p_IDC * IDC * V / (V + s_V_IDC_recr)
11. -> IDC: (nothing) => IDC
   rate = d_IDC * IDC_0
12. M_A -> M_R: M_a => M_r
   rate = a_Ma_Mr * M_a
13. M_A ->: M_a => (nothing)
   rate = d_Ma * M_a
14. M_R -I_gamma_lungs, V-> M_A: M_r => M_a
   modifiers: IFN_g (raises the rate), V (raises the rate)
   rate = a_Mr_Ma * M_r * IFN_g / (IFN_g + s_IFN_Mr_act) * V / (V + s_V_Mr_act)
15. M_R ->: M_r => (nothing)
   rate = M_r * d_Mr
16. -M_A-> M_R: (nothing) => M_r
   modifier: M_a (raises the rate)
   rate = p_Mr * M_a
17. -> M_R: (nothing) => M_r
   rate = M_0 * d_Mr
18. V_UA -> V: V_ua => V
   rate = m_V_lungs * V_ua
19. V ->: V => (nothing)
   rate = V * d_V
20. V -IgG, IgA, IgM->: V => (nothing)
   modifiers: IgA (raises the rate), IgG (raises the rate), IgM (raises the rate)
   rate = e_V_IgG * V * IgG + e_V_IgA * V * IgA + e_V_IgM * V * IgM
21. -EP_I-> V: (nothing) => V
   modifier: EP_i (raises the rate)
   rate = r_V_EPi * EP_i

Parameters
EP_0 = 5.5e+08; IDC_0 = 1.2e+06; M_0 = 400000; a_EPe_EPi = 0.64; a_Ma_Mr = 0.36; a_Mr_Ma = 3.61; d_CTL = 0.05; d_EP = 0.005; d_EP_i = 0.5; d_IDC = 0.13; d_Ma = 0.3; d_Mr = 0.02
d_V = 0.5; e_EPi_CTL = 0.00389; e_V_IgA = 0.619; e_V_IgG = 0.619; e_V_IgM = 0.619; i_V_EP = 1.189e-09; m_CTL_lungs = 0.018; m_V_lungs = 0.0749; p_IDC = 0.146; p_Mr = 0.215; r_V_EPi = 10; s_IFN_EP_inf = 176.8
s_IFN_Mr_act = 3.95; s_IL6_EPi_elim = 264.6; s_V_IDC_recr = 9.30004e+08; s_V_Mr_act = 1.83457e+09; t_CTL = 0.5

Events
- virus_elimination: when V < 100, set V = 0
- virus_elimination_2: when V < 100, set EP_e = 0
- virus_elimination_3: when V < 100, set EP_i = 0